Flavonoid mediated selective cross-talk between plants and beneficial soil microbiome
Flavonoid mediated selective cross-talk between plants and beneficial soil microbiome. Sagar Bag, et al. Phytochem Rev. 2022;21(5):1739-1760. PMC8860142, F2

Vesicle mediated flavonoid transport. After anthocyanin biosynthesis (biosynthetic site-endoplasmic reticulum), they are transported to the vacuolar membrane and sequestered. Anthocyanins are transported by macrophagocytosis or microphagocytosis via ER-derived vesicles. On the other site, the transporter-mediated pathway is facilitated by vacuole-associated proteins such as ABC, BTL and MATE-like transporters. GSTs function as ligandins, via the formation of glutathione conjugated anthocyanins, to accommodate the efficient and dynamic transport of anthocyanins from endoplasmic reticulum to vacuoles

Possible Homo sapiens genes, matched automatically to the figure's text: TRA-TGC7-1, ABCC3, SLCO6A1, GSTK1, GSTA1, GSTA2, GSTA3, GSTA4, GSTA5, GSTM1, GSTM2, GSTM3, GSTM4, GSTM5, GSTO1, GSTO2, GSTP1, GSTT1, GSTT2, GSTZ1, GSTT2B, ABCB6, CHIC2
